MNXR185625: reaction in the MetaNetX namespace

Reaction: (E)-cinnamate + NH4(+) = L-beta-phenylalanine
Mass and charge balanced.

The same reaction in each source database:
- MetaCyc RXN-18527: trans-cinnamate + ammonium => (3R)-beta-phenylalanine
- ModelSEED rxn44254: NH3 + (E)-Cinnamate = L-beta-Phenylalanine
